Network: GPCR-PLCB-ITPR signaling pathway
KEGG network element N01640, Homo sapiens
Type: Reference

Definition:
GPCR -> GNAQ -> PLCB -> IP3 -> ITPR -> Ca2+(cyto)

Steps:
Step 1: GPCR (F2R, BDKRB1, BDKRB2, CHRM1, CHRM2, CHRM3, ADRA1A, ADRA1B, ADRA1D, HRH1, HTR2A, HTR2B, HTR2C, AGTR1, GRPR, CCKAR, CCKBR, CXCR4, EDNRA, EDNRB, NTSR1, TACR1, TACR2, TACR3, AVPR1A, AVPR1B, OXTR, LHCGR, PTGER1, PTGER3, PTGFR, TBXA2R, PTAFR, TRHR, LTB4R2, CYSLTR1, CYSLTR2, GRM1, GRM5) activates GNAQ (GNAQ, GNA11, GNA14, GNA15).
Step 2: GNAQ activates PLCB (PLCB1, PLCB2, PLCB3, PLCB4).
Step 3: PLCB leads to IP3 (D-myo-Inositol 1, 4, 5-trisphosphate).
Step 4: IP3 activates ITPR (ITPR1, ITPR2, ITPR3).
Step 5: ITPR leads to Ca2+(cyto) (Calcium cation).

Metabolites:
D-myo-Inositol 1,4,5-trisphosphate (C01245)
Calcium cation (C00076)

Genes:
F2R; coagulation factor II thrombin receptor (GeneID 2149)
BDKRB1; bradykinin receptor B1 (GeneID 623)
BDKRB2; bradykinin receptor B2 (GeneID 624)
CHRM1; cholinergic receptor muscarinic 1 (GeneID 1128)
CHRM2; cholinergic receptor muscarinic 2 (GeneID 1129)
CHRM3; cholinergic receptor muscarinic 3 (GeneID 1131)
ADRA1A; adrenoceptor alpha 1A (GeneID 148)
ADRA1B; adrenoceptor alpha 1B (GeneID 147)
ADRA1D; adrenoceptor alpha 1D (GeneID 146)
HRH1; histamine receptor H1 (GeneID 3269)
HTR2A; 5-hydroxytryptamine receptor 2A (GeneID 3356)
HTR2B; 5-hydroxytryptamine receptor 2B (GeneID 3357)
HTR2C; 5-hydroxytryptamine receptor 2C (GeneID 3358)
AGTR1; angiotensin II receptor type 1 (GeneID 185)
GRPR; gastrin releasing peptide receptor (GeneID 2925)
CCKAR; cholecystokinin A receptor (GeneID 886)
CCKBR; cholecystokinin B receptor (GeneID 887)
CXCR4; C-X-C motif chemokine receptor 4 (GeneID 7852)
EDNRA; endothelin receptor type A (GeneID 1909)
EDNRB; endothelin receptor type B (GeneID 1910)
NTSR1; neurotensin receptor 1 (GeneID 4923)
TACR1; tachykinin receptor 1 (GeneID 6869)
TACR2; tachykinin receptor 2 (GeneID 6865)
TACR3; tachykinin receptor 3 (GeneID 6870)
AVPR1A; arginine vasopressin receptor 1A (GeneID 552)
AVPR1B; arginine vasopressin receptor 1B (GeneID 553)
OXTR; oxytocin receptor (GeneID 5021)
LHCGR; luteinizing hormone/choriogonadotropin receptor (GeneID 3973)
PTGER1; prostaglandin E receptor 1 (GeneID 5731)
PTGER3; prostaglandin E receptor 3 (GeneID 5733)
PTGFR; prostaglandin F receptor (GeneID 5737)
TBXA2R; thromboxane A2 receptor (GeneID 6915)
PTAFR; platelet activating factor receptor (GeneID 5724)
TRHR; thyrotropin releasing hormone receptor (GeneID 7201)
LTB4R2; leukotriene B4 receptor 2 (GeneID 56413)
CYSLTR1; cysteinyl leukotriene receptor 1 (GeneID 10800)
CYSLTR2; cysteinyl leukotriene receptor 2 (GeneID 57105)
GRM1; glutamate metabotropic receptor 1 (GeneID 2911)
GRM5; glutamate metabotropic receptor 5 (GeneID 2915)
GNAQ; G protein subunit alpha q (GeneID 2776)
GNA11; G protein subunit alpha 11 (GeneID 2767)
GNA14; G protein subunit alpha 14 (GeneID 9630)
GNA15; G protein subunit alpha 15 (GeneID 2769)
PLCB1; phospholipase C beta 1 (GeneID 23236)
PLCB2; phospholipase C beta 2 (GeneID 5330)
PLCB3; phospholipase C beta 3 (GeneID 5331)
PLCB4; phospholipase C beta 4 (GeneID 5332)
ITPR1; inositol 1,4,5-trisphosphate receptor type 1 (GeneID 3708)
ITPR2; inositol 1,4,5-trisphosphate receptor type 2 (GeneID 3709)
ITPR3; inositol 1,4,5-trisphosphate receptor type 3 (GeneID 3710)

Network maps:
Calcium signaling (nt06528)

Pathways:
Calcium signaling pathway (hsa04020)

References:
Berridge MJ. Calcium signalling remodelling and disease. Biochem Soc Trans 40:297-309 (2012) doi:10.1042/BST20110766
Berridge MJ et al. Calcium signalling: dynamics, homeostasis and remodelling. Nat Rev Mol Cell Biol 4:517-29 (2003) doi:10.1038/nrm1155
Avila-Medina J et al. The Complex Role of Store Operated Calcium Entry Pathways and Related Proteins in the Function of Cardiac, Skeletal and Vascular Smooth Muscle Cells. Front Physiol 9:257 (2018) doi:10.3389/fphys.2018.00257
Munzer P and Borst O. CRACking the Molecular Regulatory Mechanism of SOCE during Platelet Activation in Thrombo-Occlusive Diseases. Cells 11:cells11040619 (2022) doi:10.3390/cells11040619
